Complex: PTIP-DNA damage response complex
Species: Homo sapiens
Database: CORUM
Description: In cells treated with DNA damage agents, PTIP associates with proteins involved in DNA damage response and DNA repair.
Functions: DNA binding; nucleus; DNA repair; DNA damage response
Purification: anti tag coimmunoprecipitation; molecular sieving
Reference: PMID 17500065

Subunits (6):
- NBN (nibrin): Nibrin
- MRE11 (MRE11 double strand break repair nuclease): Double-strand break repair protein MRE11
- RAD50 (RAD50 double strand break repair protein): DNA repair protein RAD50
- PAXIP1 (PAX interacting protein 1): PAX-interacting protein 1
- TP53BP1 (tumor protein p53 binding protein 1): TP53-binding protein 1
- BLM (BLM RecQ like helicase): RecQ-like DNA helicase BLM
